Curated chemical-gene interactions, Comparative Toxicogenomics Database
Organism: Xenopus laevis

The compound results in decreased expression of protein:
- PRKCA (PMID 12225976)

Interactions in context:
- 5-nitro-2-(3-phenylpropylamino)benzoic acid inhibits the reaction [the compound results in increased expression of SCNN1A mRNA] (PMID 16129409)
- Quercetin inhibits the reaction [the compound results in increased expression of SCNN1A mRNA] (PMID 16129409)

Compound: Aldosterone (MeSH D000450)
